HLCS (holocarboxylase synthetase (biotin-(proprionyl-CoA-carboxylase (ATP-hydrolysing)) ligase))
Signalling relations curated in SPIKE. Organism: Homo sapiens.

Interacts with: HLCS [PMID 20085763]; HLCS [PMID 20085763]; ACACB [PMID 20085763]